Mitofusin-1 (gene MFN1, UniProt Q8IWA4, HMDBP08481, locus 3q26.33); also called Fzo homolog, Transmembrane GTPase MFN1

Organism: Homo sapiens
EC: 3.6.5.-
Location: Isoform 2:Cytoplasm
General function: Involved in GTPase activity
Specific function: Essential transmembrane GTPase, which mediates mitochondrial fusion. Fusion of mitochondria occurs in many cell types and constitutes an important step in mitochondria morphology, which is balanced between fusion and fission. MFN1 acts independently of the cytoskeleton. Overexpression induces the formation of mitochondrial networks.
Domains: Dynamin_N (PF00350), Fzo_mitofusin (PF04799)

Associated metabolites:
Guanosine triphosphate; Water; Guanosine diphosphate; Phosphate

Gene Ontology:
Biological process: mitochondrial fusion
Cellular component: mitochondrial outer membrane; integral to membrane
Component: integral to membrane; intrinsic to membrane; organelle membrane; membrane part; membrane; mitochondrial membrane; cell part; mitochondrial outer membrane
Function: gtp binding; guanyl ribonucleotide binding; guanyl nucleotide binding; nucleoside-triphosphatase activity; gtpase activity; hydrolase activity, acting on acid anhydrides; hydrolase activity; catalytic activity; nucleotide binding; hydrolase activity, acting on acid anhydrides, in phosphorus-containing anhydrides; pyrophosphatase activity; purine nucleotide binding; binding
Molecular function: GTPase activity; GTP binding
Process: mitochondrial fusion; cellular membrane fusion; cellular membrane organization; cellular process

References:
PMID 14702039, PMID 15489334, PMID 16959974, PMID 16641997, PMID 11181170, PMID 9230308, PMID 11751411, PMID 11950885, PMID 12475957, PMID 12759376, PMID 20103533